Pathway figure: Canonical Wnt pathway
Paper: Embryonic Signaling Pathways and Rhabdomyosarcoma: Contributions to Cancer Development and Opportunities for Therapeutic Targeting. Brian Belyea, et al. Sarcoma. 2012;2012:406239. PMC3350847, F2
Automatic matches of the figure's words to Homo sapiens gene names (unchecked): CTNNB1, APC, GSK3B

Caption: Overview of the canonical Wnt pathway. In the inactive state, Wnt is absent and β-catenin is phosphorylated by the destruction complex, leading to its degradation. In the active state, Wnt binds Frizzled (Fzd) and LRP. Dishevelled (Dsh) and axin are recruited to the Wnt-Fzd-LRP complex, which inhibits the destruction complex. β-catenin is no longer phosphorylated and can translocate to the nucleus to activate transcription of target genes.
